# alpha-glycerophosphate oxidase
KEGG ortholog K00105
Symbol: glpO
EC: 1.1.3.21

[Reactions catalysed]
* sn-Glycerol 3-phosphate + Oxygen <=> Glycerone phosphate + Hydrogen peroxide (R00846)

[Pathways]
* Glycerophospholipid metabolism (map00564)
* Metabolic pathways (map01100)
* Biosynthesis of secondary metabolites (map01110)

[Functional classification]
* Enzymes > 1. Oxidoreductases > 1.1  Acting on the CH-OH group of donors > 1.1.3  With oxygen as acceptor > 1.1.3.21  glycerol-3-phosphate oxidase

[Cross-references]
* COG: COG0578
* GO: 0004369

[References]
* Parsonage D et al. The soluble alpha-glycerophosphate oxidase from Enterococcus casseliflavus. Sequence homology with the membrane-associated dehydrogenase and kinetic analysis of the recombinant enzyme. J Biol Chem 273:23812-22 (1998) PMID:9726992
